Acetamide (cpd03734) in ModelSEED biochemistry

formula C2H5NO, charge 0, mass 59.0; SMILES CC(N)=O; InChIKey DLFVBJFMPXGRIB-UHFFFAOYSA-N

Synonyms: Acetamid; Azetamid; CH3CONH2; Essigsaeureamid; Ethanamid; acetic acid amide; ethanamide; methanecarboxamide

KEGG C06244; MetaCyc ACETAMIDE; ChEBI 27856; BiGG ad

Formed in:
- Acetamide [outside] <=> Acetamide [inside] (rxn10936)
- H+ [outside] + Acetamide [outside] <=> H+ [inside] + Acetamide [inside] (rxn12563)
- H2O + (Z)-N,N'-(but-2-ene-2,3-diyl)diacetamide <=> Acetamide + N-(3-oxobutan-2-yl)acetamide (rxn42614)
- H2O + O2 + Tubulin-acetyl-L-lysine <=> H2O2 + Acetamide + CPD-8649 (rxn44717)
- H2O + O2 + N(6)-acetyl-L-lysyl-[protein] <=> H2O2 + Acetamide + (S)-2-amino-6-oxohexanoyl-[protein] (rxn53190)
Consumed in:
- H2O + Acetamide => NH3 + Acetate (rxn00231, EC 3.5.1.4)